Ortholog: serine/threonine kinase 32
KEGG ortholog K08793
Symbol: STK32, YANK
EC: 2.7.11.1

[Functional classification]
- KEGG Orthology (KO) > Brite Hierarchies > Protein families: metabolism > Protein kinases
- Enzymes > 2. Transferases > 2.7  Transferring phosphorus-containing groups > 2.7.11  Protein-serine/threonine kinases > 2.7.11.1  non-specific serine/threonine protein kinase
- Protein kinases > Serine/threonine kinases: AGC group > YANK family

[Genes in model organisms]
- Homo sapiens (human): STK32A, STK32C, STK32B
- Mus musculus (house mouse): Stk32a, Stk32c, Stk32b
- Drosophila melanogaster (fruit fly): CG32944
- Caenorhabditis elegans (nematode): M03C11.1
- Rattus norvegicus (rat): Stk32b, Stk32a, Stk32c
- Danio rerio (zebrafish): stk32a, stk32c
- Schizosaccharomyces pombe (fission yeast): ppk33
